Reaction: 1,2-Diacyl-sn-glycerol (1,2-di-(11Z)-octadecenoyl, 18:1(11Z)/18:1(11Z)) + Coniferonic acid (18:4(5Z,9Z,12Z,15Z)) = Triacylglycerol (18:1(11Z)/18:1(11Z)/18:4(5Z,9Z,12Z,15Z)) + H2O
Not balanced or not checked.
Compounds:
- 1,2-Diacyl-sn-glycerol (1,2-di-(11Z)-octadecenoyl, 18:1(11Z)/18:1(11Z)) (MNXM145577; biggM:12dgr18111Z18111Z)
- Coniferonic acid (18:4(5Z,9Z,12Z,15Z)) (MNXM145806; biggM:ca)
- Triacylglycerol (18:1(11Z)/18:1(11Z)/18:4(5Z,9Z,12Z,15Z)) (MNXM146641; biggM:tag18111Z18111Z1845Z9Z12Z15Z)
- H2O (WATER; mnx:WATER), H2O, charge 0, SMILES [H]O[H]

The same reaction in each source database:
- BiGG: 1,2-Diacyl-sn-glycerol (1,2-di-(11Z)-octadecenoyl, 18:1(11Z)/18:1(11Z)) + Coniferonic acid (18:4(5Z,9Z,12Z,15Z)) = H2O H2O + Triacylglycerol (18:1(11Z)/18:1(11Z)/18:4(5Z,9Z,12Z,15Z))
- ModelSEED: H2O + Triacylglycerol (18:1(11Z)/18:1(11Z)/18:4(5Z,9Z,12Z,15Z)) = 1,2-Diacyl-sn-glycerol (1,2-di-(11Z)-octadecenoyl, 18:1(11Z)/18:1(11Z)) + coniferonic acid (18:4(5Z,9Z,12Z,15Z))

Names: Triacylglycerol acylhydrolase (18:1(11Z)/18:1(11Z)/18:4(5Z,9Z,12Z,15Z)); triacylglycerol acylhydrolase (18:1(11Z)/18:1(11Z)/18:4(5Z,9Z,12Z,15Z)); R_TAGAH18111Z18111Z1845Z9Z12Z15Z

Source identifiers: BiGG TAGAH18111Z18111Z1845Z9Z12Z15Z, ModelSEED rxn35116
MetaNetX MNXR104688
